Curated chemical-gene interactions, Comparative Toxicogenomics Database
Organism: Mus musculus

Interactions in context:
- the compound inhibits the reaction [Cadmium Chloride results in decreased activity of ALAD protein] (PMID 23395783)
- [the compound co-treated with Cadmium Chloride] results in increased activity of CAT protein (PMID 23395783)

Effects on cell and tissue processes:
- the compound inhibits the reaction [Cadmium Chloride results in decreased glutathione transferase activity], in Testis (PMID 23395783)
- the compound inhibits the reaction [Cadmium Chloride results in increased lipid catabolic process], in Testis (PMID 23395783)
- the compound inhibits the reaction [Cadmium Chloride results in decreased superoxide dismutase activity], in Testis (PMID 23395783)

Compound: gamma-oryzanol (MeSH C013172)
